Selenocysteinyl-tRNA(Sec) biosynthesis in Nautilia profundicola (strain ATCC BAA-1463 / DSM 18972 / AmH)

Class: Aminoacyl-tRNA biosynthesis

Sub-pathway: L-seryl-tRNA(Sec) from L-serine and tRNA(Sec)
Step 1 of 1: Serine--tRNA ligase, gene serS (NAMH_0077), UniProt B9L7B0, EC 6.1.1.11
  tRNA(Ser) + L-serine + ATP = L-seryl-tRNA(Ser) + AMP + diphosphate + H(+) [RHEA:12292]
  tRNA(Sec) + L-serine + ATP = L-seryl-tRNA(Sec) + AMP + diphosphate + H(+) [RHEA:42580]
  Location: Cytoplasm
  Function: Catalyzes the attachment of serine to tRNA(Ser). Is also able to aminoacylate tRNA(Sec) with serine, to form the misacylated tRNA L-seryl-tRNA(Sec), which will be further converted into selenocysteinyl-tRNA(Sec).
  Evidence for the pathway: by sequence model

Sub-pathway: selenocysteinyl-tRNA(Sec) from L-seryl-tRNA(Sec) (bacterial route)
Step 1 of 1: L-seryl-tRNA(Sec) selenium transferase, gene selA (NAMH_1324), UniProt B9L5S9, EC 2.9.1.1
  L-seryl-tRNA(Sec) + selenophosphate + H(+) = L-selenocysteinyl-tRNA(Sec) + phosphate [RHEA:22728]
  Cofactors: pyridoxal 5'-phosphate
  Location: Cytoplasm
  Evidence for the pathway: by sequence model
